Phenylalanine Metabolism in Escherichia coli ETEC H10407
Subsystem of iETEC_1333, a genome-scale metabolic model of Escherichia coli ETEC H10407. It holds 1 reaction and 5 genes.

1. Phenylacetyl-CoA oxygenase/reductase (PHACOAOR)
   Hydrogen + O2 + Phenylacetyl-CoA → 1,2-Dihydroxy-1,2-dihydrophenylacetyl-CoA  (cytosol)
   Genes: ETEC_1465 and ETEC_1467 and ETEC_1464 and ETEC_1466 and ETEC_1463